Pathway figure: Cancer resistance to immunotherapy
Paper: Mechanisms of Cancer Resistance to Immunotherapy. Rilan Bai, et al. Front Oncol. 2020;10:1290. PMC7425302, F1
Automatic matches of the figure's words to Homo sapiens gene names (unchecked): CD80, APC, IFNG, B2M, IFNGR1, IFNGR2, TAM
Automatic matches of the figure's words to Mus musculus gene names (unchecked): Cd80, Apc, Loca1, Ifng, B2m, Ifngr1, Ifngr2, Pd, Csf1

Caption: Mechanisms of cancer resistance to immunotherapy. Key mechanisms of cancer resistance to immunotherapy are briefly described in the figure, including: (I) Tumor-intrinsic factors: (i) alteration of antitumor immune response pathways: (1) aberrant expression of tumor antigens and changes in immunogenicity (e.g., TAA, TSA, antigenic drift, ER stress and autophagy, genes involved in mitochondrial metabolism); (2) alterations in the antigen presentation pathways [e.g., proteasome, transporters, MHC (loss of HLA expression, β2-M mutations leading to loss of HLA)]; (ii) alteration of signaling pathways (e.g., interferon γ and its associated-signaling pathway); (iii) forming immunosuppressive microenvironment: (1) secreting inhibitory molecules (e.g., exosome PD-L1, PD-L1 variant fragment); (2) functional gene mutations [e.g., Wnt/β-catenin signaling, PTEN/PI3K (phosphatase and tensin homolog/phosphatidylinositol 3-kinase) signaling, CDK4-CDK6 signaling, MAPK signaling, EGFR, KRAS, STK11, PAK4]; (3) altering metabolism in TME [e.g., hypoxic, expression of IDO, LXR, CD38/adenosine, CD73]; (II) factors of tumor local microenvironment: (i) immunosuppressive cells/molecules: immunosuppressive cells [e.g., MDSCs, Tregs, TAM]; activation of coinhibitory receptors (e.g., PD-L1, CTLA-4, TIM-3, TIGHT); inhibition of costimulatory receptor (e.g., CD28); (ii) abnormal neovascularization; (III) host-related factors: (i) gender; (ii) age; (iii) distribution of body fat; (iv) gut microbiome.
